Regulated entity: ERCC1
Type: protein
Organism: Homo sapiens
Identifier: P07992
Protein name: DNA excision repair protein ERCC-1

Curated causal relations that act on it:
RAD23B (Lysine-specific demethylase RAD23B) up-regulates the activity of ERCC1 by binding.
  Evidence (PMID 24086043): GG-NER is initiated by the GG-NER specific factor XPC-RAD23B, in some cases with the help of UV-DDB (UV-damaged DNA-binding protein). TC-NER is initiated by RNA polymerase stalled at a lesion with the help of TC-NER specific factors CSA, CSB, and XAB2. Both pathways require the core NER factors to complete the excision process The core NER dual incision reaction has been reconstituted in vitro with purified factors using XPC-RAD23B, TFIIH, XPA, RPA, XPG, and ERCC1-XPF (Aboussekhra et al. 1995; Mu et al. 1995; Araujo et al. 2000). The core NER dual incision reaction has been reconstituted in vitro with purified factors using XPC-RAD23B, TFIIH, XPA, RPA, XPG, and ERCC1-XPF (Aboussekhra et al. 1995; Mu et al. 1995; Araujo et al. 2000). Functional studies revealed that XPC-RAD23B is the initial damage recognition factor in this system, as the presence of XPC-RAD23B is required for assembly of the other core NER factors and progression through the NER pathway both in vitro and in vivo